Pneumococcal 15-valent conjugate vaccine
KEGG drug D12205
Also called: Vaxneuvance (TN)

## Efficacy
  Active immunization (pneumococcal)

## Diseases
  Prevention of invasive disease caused by Streptococcus pneumoniae serotypes 1, 3, 4, 5, 6A, 6B, 7F, 9V, 14, 18C, 19A, 19F, 22F, 23F and 33F

## Classification
  Anatomical Therapeutic Chemical (ATC) classification > J ANTIINFECTIVES FOR SYSTEMIC USE > J07 VACCINES > J07A BACTERIAL VACCINES > J07AL Pneumococcal vaccines > J07AL02 Pneumococcus, purified polysaccharides antigen conjugated
  USP drug classification > Immunological Agents > Vaccines > Pneumococcal > Pneumococcal Conjugate Vaccine 15-valent (PCV15), Polysaccharide CRM197 Conjugate, Adjuvant, PF
  Therapeutic category of drugs in Japan > 6  Agents against pathologic organisms and parasites > 63  Biological preparations > 631  Vaccines > 6311  Bacterial vaccines
  New drug approvals in the USA [br08319.html] > New molecular entities and new therapeutic biological products
  New drug approvals in Japan [br08318.html] > Drugs with new active ingredients
  New drug approvals in the USA, Europe and Japan [br08328.html] > Approval dates by FDA, EMA and PMDA

## Comment
  Streptococcus pneumoniae serotypes 1, 3, 4, 5, 6A, 6B, 7F, 9V, 14, 18C, 19A, 19F, 22F, 23F and 33F
  Therapeutic category: 6311
  ATC code: J07AL02
  Product: D12205<JP/US>

## Cross-references
  PubChem: 497620618
